# The Eros Chaperone Protein (Eros) Family (TC 8.A.141)

Transporter Classification Database family. Class 8: Accessory Factors Involved in Transport; subclass 8.A: Auxiliary transport proteins. 5 transport systems.

8.A.141.1.1  Eros chaparone protein of 468 aas and one N-terminal TMS. In response to extracellular ATP, the purinergic receptor P2X7 (1.A.7.1.3) mediates various biological processes, including phosphatidylserine (PtdSer) exposure, phospholipid scrambling, dye uptake, ion transport, and IL-1beta production. Eros in mice is absolutely required for P2X7 function in all of these capacities. It probably functions as a chaparone protein for the insertion and assembly of this system as well as others (Ryoden et al. 2020).
  Example: Eros of Homo sapiens
  Protein: ERO1A (Q96HE7) - ERO1-like protein alpha - Homo sapiens (Human) - 1 TMS - Endoplasmic reticulum membrane / Peripheral membrane protein / Lumenal side
  Structures: 3AHQ, 3AHR

8.A.141.1.2  Endoplasmic reticulum oxidoreductins 2, Ero2, of 479 aas and 1 N-terminal TMS.
  Example: Ero2 of Arabidopsis thaliana (Mouse-ear cress)
  Protein: ERO2 (F4IU09) - Endoplasmic reticulum oxidoreductins 2 - Arabidopsis thaliana (Mouse-ear cress) - 1 TMS - Endoplasmic reticulum membrane / Peripheral membrane protein / Lumenal side

8.A.141.1.3  Endoplasmic reticulum oxidoreductin, putative of 469 aas and 2 TMSs, N- and C-terminal, with up to four additional possible TMSs, hydrophobic peaks that may or may not be TMSs.
  Example: Eros of Plasmodium vinckei petteri
  Protein: CAD2104205.1 - endoplasmic reticulum oxidoreductin, putative - Plasmodium vinckei petteri - 3 TMS

8.A.141.1.4  AERO1 of 333 aas and at least two TMSs, N- and C-terminal, and possibly more in between, based on hydrophathy plots.
  Example: AERO1 of Enterocytozoon hepatopenaei
  Protein: OQS54860.1 - AERO1 - Enterocytozoon hepatopenaei - 2 TMS

8.A.141.1.5  Uncharacterized protein of 295 aas with 2 TMSs, N- and C-terminal. Possibly oxidoreductase, acting on a sulfur group of donors and a disulfide as acceptor (InterPro).
  Example: UP of Emiliania huxleyi (Pontosphaera huxleyi)
  Protein: R1ELF4 - Uncharacterized protein - Emiliania huxleyi - 2 TMS - Endoplasmic reticulum membrane / Peripheral membrane protein / Lumenal side